One subsystem of Zymomonas mobilis ZM4 (BioModels BIOMD0000001088), a genome-scale metabolic model of Zymomonas mobilis: 8 reactions and 10 genes.
The model assigns no subsystems; reactions are grouped by the KEGG pathway of their KEGG reaction, so a group may be only a fragment of its pathway.

1. isocitrate dehydrogenase, EC 1.1.1.42
   NADP+; NADP; Nicotinamide adenine dinucleotide phosphate; beta-Nicotinamide adenine dinucleotide phosphate; TPN; Triphosphopyridine nucleotide; beta-NADP+ + Isocitrate; Isocitric acid; 1-Hydroxytricarballylic acid; 1-Hydroxypropane-1,2,3-tricarboxylic acid <-> NADPH; TPNH; Reduced nicotinamide adenine dinucleotide phosphate + CO2; Carbon dioxide + 2-Oxoglutarate; Oxoglutaric acid; 2-Ketoglutaric acid; alpha-Ketoglutaric acid  (cytoplasm)
   Genes: Q5NQ37

2. methylenetetrahydrofolate dehydrogenase (NADP+), EC 1.5.1.5
   NADPH; TPNH; Reduced nicotinamide adenine dinucleotide phosphate + 5,10-Methenyltetrahydrofolate <-> NADP+; NADP; Nicotinamide adenine dinucleotide phosphate; beta-Nicotinamide adenine dinucleotide phosphate; TPN; Triphosphopyridine nucleotide; beta-NADP+ + 5,10-Methylenetetrahydrofolate; (6R)-5,10-Methylenetetrahydrofolate; 5,10-Methylene-THF  (cytoplasm)
   Genes: Q5NP22

3. methylenetetrahydrofolate reductase [NAD(P)H], EC 1.5.1.20
   NADH; DPNH; Reduced nicotinamide adenine dinucleotide + 2 H+;Hydron + 5,10-Methylenetetrahydrofolate; (6R)-5,10-Methylenetetrahydrofolate; 5,10-Methylene-THF -> NAD+; NAD; Nicotinamide adenine dinucleotide; DPN; Diphosphopyridine nucleotide; Nadide; beta-NAD+ + 5-Methyltetrahydrofolate  (cytoplasm)
   Genes: Q5NLN9

4. phosphoenolpyruvate carboxylase, EC 4.1.1.31
   H2O;Water + CO2; Carbon dioxide + Phosphoenolpyruvate; Phosphoenolpyruvic acid; PEP -> Orthophosphate; Phosphate; Phosphoric acid; Orthophosphoric acid + Oxaloacetate; Oxalacetic acid; Oxaloacetic acid; 2-Oxobutanedioic acid; 2-Oxosuccinic acid; keto-Oxaloacetate + H+;Hydron  (cytoplasm)
   Genes: Q5NME0

5. succinyl-CoA synthetase alpha AND beta subunit, EC 6.2.1.5
   ADP; Adenosine 5'-diphosphate + Orthophosphate; Phosphate; Phosphoric acid; Orthophosphoric acid + Succinyl-CoA; Succinyl coenzyme A <-> ATP; Adenosine 5'-triphosphate + CoA; Coenzyme A; CoA-SH + Succinate; Succinic acid; Butanedionic acid; Ethylenesuccinic acid  (cytoplasm)
   Genes: Q5NQ14 and Q5NMF5

6. acetyl-CoA carboxylase carboxyl transferase subunit alpha AND beta  AND acetyl-CoA carboxylase, biotin carboxylase subunit, EC 6.4.1.2
   ATP; Adenosine 5'-triphosphate + Acetyl-CoA; Acetyl coenzyme A + HCO3-; Bicarbonate; Hydrogen carbonate; Acid carbonate -> ADP; Adenosine 5'-diphosphate + Orthophosphate; Phosphate; Phosphoric acid; Orthophosphoric acid + Malonyl-CoA; Malonyl coenzyme A  (cytoplasm)
   Genes: Q5NPZ8 and Q5NPY2 and Q5NPK1

7. methenyltetrahydrofolate cyclohydrolase, EC 3.5.4.9
   H+;Hydron + 10-Formyltetrahydrofolate; 10-Formyl-THF <-> H2O;Water + 5,10-Methenyltetrahydrofolate  (cytoplasm)
   Genes: Q5NP22

8. fumarate hydratase, class I, EC 4.2.1.2
   H2O;Water + Fumarate; Fumaric acid; trans-Butenedioic acid <-> (S)-Malate; L-Malate; L-Apple acid; L-Malic acid; L-2-Hydroxybutanedioic acid; Malate; Malic acid  (cytoplasm)
   Genes: Q5NMX9

Genes: Q5NQ37, Q5NMX9, Q5NQ14, Q5NMF5, Q5NME0, Q5NPZ8, Q5NPY2, Q5NPK1, Q5NP22, Q5NLN9

Subsystem: Carbon fixation pathways in prokaryotes